2-methylthio-cis-ribozeatin (cpd23013) in ModelSEED biochemistry

formula C16H21N5O11P2R2S, charge -2; SMILES *OP(=O)([O-])OC[C@H]1O[C@@H](n2cnc3c(NC/C=C(/C)CO)nc(SC)nc32)[C@H](O)[C@@H]1OP(=O)([O-])O*

Synonyms: 2-(methylsulfanyl)-6-(5-hydroxydimethylallyl)-adenosine37 in tRNA; 2-(methylsulfanyl)-N6-(5-hydroxydimethylallyl)-adenosine37 in tRNA; 2-(methylsulfanyl)-N6-[(2Z)-5-hydroxy-3-methylbut-2-en-1-yl]-adenosine37 in tRNA; CPD-11593; ms2i06A; tRNA-(2-methylthio-N-6-(cis-hydroxy)isopentenyl adenosine)

MetaCyc CPD-11593

Formed in:
- O2 + 2 H+ + ms2i6A <=> H2O + 2-methylthio-cis-ribozeatin (rxn21099)
- O2 + ms2i6A + Donor-H2 <=> H2O + Acceptor + 2-methylthio-cis-ribozeatin (rxn44641)